MAPK/ERK Signaling in Tumorigenesis: mechanisms of growth, invasion, and angiogenesis
MAPK/ERK Signaling in Tumorigenesis: mechanisms of growth, invasion, and angiogenesis. Jiaying Fei, et al. EXCLI J. 2025;24(NA). PMC12436680, F6

The image illustrates the central position of ERK in signal transduction.Upon the reception of extracellular excitatory stimuli, the Ras/Raf/MEK/ERK signaling pathway is initiated, characterized by a sequential three-tiered phosphorylation cascade that begins at the cellular membrane. The activated ERK1/2 subsequently phosphorylates an extensive array of substrates located within the cellular membrane, cytoskeleton, cytoplasm, and nucleus, thereby facilitating critical cellular processes

Possible Homo sapiens genes, matched automatically to the figure's text: RAC1, BCL2, DUSP6, DUSP5, STAT3, BRF1, RRN3, ELK1, ATF1, FOS, MYC, JUN
